FGFR1b ligand binding and activation
Signed pathway graph from Reactome. Organism: Homo sapiens.
Genes (3): CBL, GRB2, SDC2

ATP activates or gives rise to (+) ADP; FGFR1b homodimer bound to FGF
FGFR1b homodimer bound to FGF is a complex of Activated FGFR complexed with phosphorylated FRS2, GRB2  and CBL, SDC2, FGFR1b homodimer, FGFR 1b binding FGFs, Heparan Sulphate
FGFR1b homodimer bound to FGF activates or gives rise to (+) ADP; FGFR1b homodimer bound to FGF